Organism: Salmonella typhimurium (strain LT2 / SGSC1412 / ATCC 700720)

Sub-pathway: sn-glycerol 3-phosphate from glycerol
Step 1 of 1: Glycerol kinase, gene glpK (STM4086), UniProt Q8ZKP3, EC 2.7.1.30
  glycerol + ATP = sn-glycerol 3-phosphate + ADP + H(+) [RHEA:21644]
  Regulation: Activity of this regulatory enzyme is affected by several metabolites. Allosterically and non-competitively inhibited by fructose 1,6-bisphosphate (FBP) and unphosphorylated phosphocarrier protein EIIA-Glc (III-Glc), an integral component of the bacterial phosphotransferase (PTS) system.
  Function: Key enzyme in the regulation of glycerol uptake and metabolism. Catalyzes the phosphorylation of glycerol to yield sn-glycerol 3-phosphate.
  Evidence for the pathway: by sequence model

Sub-pathway: glycerone phosphate from sn-glycerol 3-phosphate (anaerobic route)
Step 1 of 1: Anaerobic glycerol-3-phosphate dehydrogenase subunit B, gene glpB (STM2285), UniProt Q8ZNG4, EC 1.1.5.3
  a quinone + sn-glycerol 3-phosphate = dihydroxyacetone phosphate + a quinol [RHEA:18977]
  Cofactors: FMN
  Location: Cell inner membrane; Peripheral membrane protein
  Evidence for the pathway: by sequence model

Pathway: glycerol degradation via glycerol kinase pathway (polyol metabolism) in Salmonella typhimurium (strain LT2 / SGSC1412 / ATCC 700720).
